MNXR108680: 3-hydroxy-L-glutamate 1-carboxy-lyase

Reaction: (3R)-3-hydroxy-L-glutamate (MNXM1107130) + H(+) (MNXM1) = CO2 (MNXM13) + 4-amino-3-hydroxybutanoate (MNXM4592)
Mass and charge balanced.
Compounds:
- (3R)-3-hydroxy-L-glutamate (MNXM1107130; chebi:155841), C5H8NO5, charge -1, SMILES [NH3+][C@H](C(=O)[O-])[C@H](O)CC(=O)[O-]
- H(+) (MNXM1; mnx:PROTON), H, charge 1, SMILES [H+]
- CO2 (MNXM13; chebi:16526), CO2, charge 0, SMILES O=C=O
- 4-amino-3-hydroxybutanoate (MNXM4592; chebi:57630), C4H9NO3, charge 0, SMILES [NH3+]CC(O)CC(=O)[O-]
EC numbers: 4.1.1.16 (hydroxyglutamate decarboxylase)

The same reaction in each source database:
- KEGG R04135 (3-hydroxy-L-glutamate 1-carboxy-lyase): 3-Hydroxy-L-glutamate <=> 4-Amino-3-hydroxybutanoate + CO2
- MetaCyc HYDROXYGLUTAMATE-DECARBOXYLASE-RXN: (3R)-3-hydroxy-L-glutamate + H+ => 4-amino-3-hydroxybutanoate + CO2
- Rhea 14073: 3-hydroxy-L-glutamate + H(+) = 4-amino-3-hydroxybutanoate + CO2
- ModelSEED rxn02886 (3-Hydroxy-L-glutamate 1-carboxy-lyase; 3-hydroxy-L-glutamate 1-carboxy-lyase; 3-hydroxy-L-glutamate 1-carboxy-lyase (4-amino-3-hydroxybutanoate-forming); R04135; hydroxyglutamate decarboxylase): H+ + 3-Hydroxy-L-glutamate = CO2 + GABOB
